RAB32 (RAB32, member RAS oncogene family)
Signalling relations curated in SPIKE. Organism: Homo sapiens.

Member of: Rab GTPases (family)
Interacts with: ER [PMID 19593531]